Pathway figure: Schematic overview of MYC-mediated metabolic pathways
Paper: Global metabolic reprogramming of colorectal cancer occurs at adenoma stage and is induced by MYC. Kiyotoshi Satoh, et al. Proc Natl Acad Sci U S A. 2017 Sep 12;114(37):E7697-E7706. PMC5604037, F6
Automatic matches of the figure's words to Homo sapiens gene names (unchecked): PRPS2, CAD, DHODH, OMP, PPAT, GART, PFAS, AIR, PAICS, MME, ADSL, GMPS, DHFR, RPIA, GPI, TYMS, MTR, PFKM, HEY, MTHFR, LDHB, MTHFD2

Caption: Schematic overview of MYC-mediated metabolic pathways. (A) A total of 215 major metabolic reactions are regulated by MYC expression through 160 unique target metabolic genes. (B) Almost all metabolic genes (in red boxes) involved in de novo purine and pyrimidine synthesis are regulated by MYC. (C) Metabolic genes (enclosed in boxes) involved in glycolysis, the pentose phosphate pathway, gluconeogenesis, serine synthesis, and one-carbon metabolism, including the folate and methionine cycles, are regulated by MYC. Metabolic genes in red boxes were up-regulated, whereas PEPCK (in a blue box) was down-regulated by MYC expression.
